Regulon: RpsH regulon
Species: Escherichia coli K-12 MG1655
Database: RegulonDB 14.5
Regulator type: regulator
Targets: 12 genes (0 activated, 12 repressed, 0 both)
Sequences: binding site in capitals, flanks in lower case

Regulated transcription units and genes:
- rplNXE-rpsNH-rplFR-rpsE-rpmD-rplO-secY-rpmJ: rplN, 50S ribosomal subunit protein L14; rplX, 50S ribosomal subunit protein L24; rplE, 50S ribosomal subunit protein L5; rpsN, 30S ribosomal subunit protein S14; rpsH, 30S ribosomal subunit protein S8; rplF, 50S ribosomal subunit protein L6; rplR, 50S ribosomal subunit protein L18; rpsE, 30S ribosomal subunit protein S5; rpmD, 50S ribosomal subunit protein L30; rplO, 50S ribosomal subunit protein L15; secY, Sec translocon subunit SecY; rpmJ, 50S ribosomal subunit protein L36
    repressor, site ggagtagtacGATGGCGAAACTGCATGATTACTACAAAGACGAAGTAGTTAAAAAACTCATGACTGAGTTTAACTACAATTCTGTCATGCAAGTCCCTCGggtcgagaag at 754.5 from the first gene; strong evidence (site mutation; inferred from direct assay). PMID 2464692, 2643112, 3049533, 374386, 6445562, 6450328
